Reaction: holo-[mycocerosate synthase] (MNXM1090488) + ATP (MNXM3) + a long-chain fatty acid (MNXM726856) = a long-chain fatty acyl-[mycocerosate synthase] (MNXM1090620) + diphosphate (MNXM11) + AMP (MNXM728294)
Not balanced or not checked.

The same reaction in each source database:
- Rhea: holo-[mycocerosate synthase] + a long-chain fatty acid + ATP = a long-chain fatty acyl-[mycocerosate synthase] + AMP + diphosphate

Names: long-chain fatty acid adenylyltransferase FadD28
EC numbers: 6.2.1.49 (long-chain fatty acid adenylyltransferase FadD28)
Source identifiers: Rhea 10696
MetaNetX MNXR165424
